Regulon: FadR regulon
Organism: Enterobacter sp. 638
Source: RegPrecise 3
Regulator type: Transcription factor
Regulation mode: activator (repressor)
Size: 14 genes in 12 operons
Method: comparative genomics reconstruction; positions are relative to the first gene's start codon
Biological process: Fatty acid degradation
Effector: Palmitoyl-CoA; Oleoyl-CoA
Regulator family: GntR/Others
Regulator locus tag: Ent638_2365
Regulog: FadR - Enterobacteriales

Regulated operons:
Operon yebV
  Site: CACTGGTCGAACCAGAT at -42 (score 4)
  yebV (Ent638_2406): hypothetical protein
Operon iclR
  Site: TACTCCTCCGATCAGTC at -86 (score 3.6)
  iclR (Ent638_0221): Acetate operon transcriptional repressor, IclR family
Operon fadL
  Sites: ATCTGGTCAGACCTATA at -126 (score 4.7); CACTGGTCTGATTTCTA at -102 (score 4.4)
  fadL (Ent638_2884): Long-chain fatty acid transport protein
Operon fadE
  Site: AAGTGGTCAGACCTCCT at -39 (score 4.5)
  fadE (Ent638_0758): Acyl-CoA dehydrogenase, short-chain specific (EC 1.3.99.2)
Operon fadH
  Site: AACTCATCCGACCACAT at -44 (score 4.9)
  fadH (Ent638_3539): 2,4-dienoyl-CoA reductase [NADPH] (EC 1.3.1.34)
Operon fadI-fadJ
  Site: ATCAGGTCAGACCACTT at -48 (score 5.1)
  fadI (Ent638_2882): FadI component of anaerobic fatty acid oxidation complex
  fadJ (Ent638_2881): FadJ component of anaerobic fatty acid oxidation complex
Operon fadB-fadA
  Site: ATCTGGTATGACCAGAT at -43 (score 5.1)
  fadB (Ent638_3949): fatty oxidation complex, alpha subunit FadB
  fadA (Ent638_3950): fatty oxidation complex, beta subunit FadA
Operon fabA
  Site: AACTGATCGGACTTGTT at -74 (score 4.5)
  fabA (Ent638_1466): 3-hydroxydecanoyl-[acyl-carrier-protein] dehydratase (EC 4.2.1.60)
Operon fadD
  Site: AACTGGTACGCTGAGTT at -55 (score 4.7)
  fadD (Ent638_2375): Long-chain-fatty-acid--CoA ligase (EC 6.2.1.3)
Operon fadM
  Site: AAGAGGTCATACCAGTC at -58 (score 4.1)
  fadM (Ent638_0910): Long-chain acyl-CoA thioesterase FadM (EC=3.1.2.-)
Operon fadR
  Site: CTCTGGTATGATGAGTC at -50 (score 4.3)
  fadR (Ent638_2365): Transcriptional regulator for fatty acid degradation FadR, GntR family
Operon fabB
  Site: GGCTGATCGGACTTGTT at -82 (score 3.3)
  fabB (Ent638_2871): 3-oxoacyl-(acyl carrier protein) synthase
